An enzyme

Reaction
* ATP + [L-Asp(4-L-Arg)]n + L-Asp = ADP + phosphate + [L-Asp(4-L-Arg)]n-L-Asp

Reactions in KEGG
* ATP + [L-Asp(4-L-Arg)]n + L-Aspartate <=> ADP + Orthophosphate + [L-Asp(4-L-Arg)]n-L-Asp (R09592)

Substrates
* ATP; [L-Asp(4-L-Arg)]n; L-Asp

Products
* ADP; phosphate; [L-Asp(4-L-Arg)]n-L-Asp

The enzyme described above: cyanophycin synthase (L-aspartate-adding)
EC 6.3.2.29
Class: Ligases > Forming carbon-nitrogen bonds > Acid-D-amino-acid ligases (peptide synthases)
Systematic name: cyanophycin:L-aspartate ligase (ADP-forming)
Also called: CphA (ambiguous); CphA1 (ambiguous); CphA2 (ambiguous); cyanophycin synthetase (ambiguous); multi-L-arginyl-poly-L-aspartate synthase (ambiguous)

Comment
* Requires Mg2+ for activity. Both this enzyme and EC 6.3.2.30, cyanophycin synthase (L-arginine-adding), are required for the elongation of cyanophycin, which is a protein-like cell inclusion that is unique to cyanobacteria and acts as a temporary nitrogen store [2]. Both enzymes are found in the same protein but have different active sites [2,4]. Both L-Asp and L-Arg must be present before either enzyme will display significant activity [2].

Orthologs
* cyanophycin synthetase (cphA, K03802)

History
* EC 6.3.2.29 created 2007

References
* Aboulmagd E et al. Molecular characterization of the cyanophycin synthetase from Synechocystis sp. strain PCC6308. Arch Microbiol 174:297-306 (2000) PMID:11131019
* Aboulmagd E et al. Purification of Synechocystis sp. strain PCC6308 cyanophycin synthetase and its characterization with respect to substrate and primer specificity. Appl Environ Microbiol 67:2176-82 (2001) PMID:11319097
* Allen MM et al. Cyanophycin granule polypeptide formation and degradation in the cyanobacterium Aphanocapsa 6308. J Bacteriol 141:687-93 (1980) PMID:6767688
* Berg H et al. Biosynthesis of the cyanobacterial reserve polymer multi-L-arginyl-poly-L-aspartic acid (cyanophycin): mechanism of the cyanophycin synthetase reaction studied with synthetic primers. Eur J Biochem 267:5561-70 (2000) PMID:10951215
* Ziegler K et al. Cyanophycin synthetase-like enzymes of non-cyanobacterial eubacteria: characterization of the polymer produced by a recombinant synthetase of Desulfitobacterium hafniense. Z Naturforsch [C] 57:522-9 (2002) PMID:12132696
* Ziegler K et al. Molecular characterization of cyanophycin synthetase, the enzyme catalyzing the biosynthesis of the cyanobacterial reserve material multi-L-arginyl-poly-L-aspartate (cyanophycin). Eur J Biochem 254:154-9 (1998) PMID:9652408
